Organism: Homo sapiens

Regulation collected from pathway and interaction resources:
- CHEK2 (Serine/threonine-protein kinase Chk2) activates [this gene product] [HPRD, IntAct, Lit-BM-17, SIGNOR; PMID 15380617, 23178491]
- ATM (Serine-protein kinase ATM) activates [this gene product] [PhosphoSite, SIGNOR, SPIKE, iPTMnet; PMID 21460856]
- CAMK2A (Calcium/calmodulin-dependent protein kinase type II subunit alpha) inhibits [this gene product] [CA1, Cui2007, Wang; PMID 10646534]
- CASP3 (Caspase-3) inhibits [this gene product] [CA1, Cui2007, Wang; PMID 9582351]
- IER3 (Radiation-inducible immediate-early gene IEX-1) inhibits [this gene product] [HPRD, SIGNOR, SPIKE; PMID 16456541]
- MAPK1 (Mitogen-activated protein kinase 1) inhibits [this gene product] [SIGNOR, SPIKE, iPTMnet; PMID 16456541]
- MAPK3 (Mitogen-activated protein kinase 3) inhibits [this gene product] [SIGNOR, iPTMnet; PMID 16456541]
- PRKCD (Protein kinase C delta type) acts on [this gene product] [HPRD, PhosphoPoint; PMID 11959144]
- Signalling regulators without a cited paper, each activates [this gene product]: CSNK1E [Wang]
- Signalling regulators without a cited paper, each acts on [this gene product]: PRKAA1 [PhosphoSite, iPTMnet]
- AR (Androgen receptor) regulates transcription of [this gene product] [HTRIdb; PMID 20610535]
- FOXP3 (Forkhead box protein P3) regulates transcription of [this gene product] [HTRIdb; PMID 20554955]
- hsa-miR-135b-5p targets the mRNA of [this gene product] [miRTarBase; PMID 23594704]
- Phosphorylation at Ser298 by PRKAA1 [PhosphoSite]
- Phosphorylation at Ser329 by PRKAA1 [PhosphoSite]
- Phosphorylation at Ser336 by PRKAA1 [PhosphoSite]
- Phosphorylation at Ser337 by MAPK1 [SIGNOR; PMID 16456541]; MAPK3 [SIGNOR; PMID 16456541]
- Phosphorylation at Ser367 by PRKAA1 [PhosphoSite]
- Phosphorylation at Ser520 by ATM [PhosphoSite, SIGNOR; PMID 21460856]
- Binding partners, no direction known: BUB1B [ELM, HINT; PMID 23079597, 23345399, 23789096, 27350047, 27453045, 27998540]; KIF4A [ELM, HINT; PMID 27453045, 32195664]; PPP2CB [HINT, Wang; PMID 27880917, 33961781]; PPP2R1A [HINT, IntAct, Lit-BM-17, SPIKE, Wang; PMID 17174897, 17245430, 18782753, 19915589, 21460856, 28330616, 33961781, 35924897, 8617797, 15380617, 19156129, 23443559, 26496610, 27173435]; PPP2R1B [HINT, HPRD, SPIKE, Wang; PMID 16456541, 17540176, 11929880, 16189514]; PPP2R5A [BioGRID, Wang; PMID 11929880]; SGO1 [HINT, HPRD, Wang; PMID 19716788, 33961781, 16541024, 16541025]

Intercellular roles and location: intracellular

Target: PPP2R5C
Identifier: Q13362
Protein name: Serine/threonine-protein phosphatase 2A 56 kDa regulatory subunit gamma isoform